Peptidyl-diphthamide biosynthesis in Haloquadratum walsbyi (strain DSM 16790 / HBSQ001)

Class: Protein modification

Member: Diphthine synthase, gene dphB (HQ_1603A), UniProt Q18JS3, EC 2.1.1.98
  2-[(3S)-amino-3-carboxypropyl]-L-histidyl-[translation elongation factor 2] + 3 S-adenosyl-L-methionine = diphthine-[translation elongation factor 2] + 3 S-adenosyl-L-homocysteine + 3 H(+) [RHEA:36415]
  Evidence for the pathway: by sequence model
